Caption: Schematic representation of the Pgp catalytic cycle and the possible functional role of the N- and the C-sites in drug translocation. In this model, the two TM domains and the ATP binding sites are represented by squares and circles, respectively. The model shows one cycle of ATP hydrolysis where the shaded circle represents the noncatalytic state. The two drug-interacting sites are along the drug-translocating pathway and are designated by two ellipses (shaded for ON-site and open for OFF-site). The cis(Z)-flupentixol (modulator) interaction site is depicted by the hexagon. The hatched ellipse indicates a conformational change in the drug-interaction site closer to the cytosolic phase of the lipid bilayer. The substrate molecule, cis(Z)-flupentixol and vanadate are shown as “D,” “F,” and “Vi,” respectively. The dark arrows represent favored reaction. Various states of Pgp during the catalytic/drug-translocation cycle are as follows: I, Pgp·MgATP; II, PgpMgATP·DON; IIA, PgpMgATP·DON·F; III, PgpMgADP·Pi·DOFF; IV, PgpMgADP·Pi; IVA, PgpMgADP·Vi.
Paper: Evidence for two nonidentical drug-interaction sites in the human P-glycoprotein. Saibal Dey, et al. Proc Natl Acad Sci U S A. 1997 Sep 30;94(20):10594-10599. PMC23414, F6
Pathway figure: Schematic representation of the Pgp catalytic cycle and the possible functional role of the N- and the C-sites in drug translocation
